Pathway: molybdopterin biosynthesis
Organism: Escherichia coli (strain K12 / MC4100 / BW2952)

Class: Cofactor biosynthesis

Member: GTP 3',8-cyclase, gene moaA (BWG_0634), UniProt C4ZXV3, EC 4.1.99.22
  GTP + AH2 + S-adenosyl-L-methionine = (8S)-3',8-cyclo-7,8-dihydroguanosine 5'-triphosphate + 5'-deoxyadenosine + L-methionine + A + H(+) [RHEA:49576]
  Cofactors: [4Fe-4S] cluster
  Evidence for the pathway: by sequence model
Member: Cyclic pyranopterin monophosphate synthase, gene moaC (BWG_0636), UniProt C4ZXV5, EC 4.6.1.17
  (8S)-3',8-cyclo-7,8-dihydroguanosine 5'-triphosphate = cyclic pyranopterin phosphate + diphosphate [RHEA:49580]
  Function: Catalyzes the conversion of (8S)-3',8-cyclo-7,8-dihydroguanosine 5'-triphosphate to cyclic pyranopterin monophosphate (cPMP).
  Evidence for the pathway: by sequence model
